Reaction: Digalactosyl-diacylglycerol(18:1(9Z)/16:2(9Z,12Z)) + 1,2-Diacyl-sn-glycerol (dihexadec-9-enoyl, n-C16:1) = 1,2-Diacyl-3-O-galactosyl-sn-glycerol(18:1(9Z)/16:2(9Z,12Z)) + 1,2-Diacyl-3-beta-D-galactosyl-sn-glycerol (n-C16 1)
Not balanced or not checked.
Compounds:
- Digalactosyl-diacylglycerol(18:1(9Z)/16:2(9Z,12Z)) (MNXM1092841; biggM:dgdg1819Z162n4)
- 1,2-Diacyl-sn-glycerol (dihexadec-9-enoyl, n-C16:1) (MNXM3774; biggM:12dgr161), C35H64O5, charge 0, SMILES CCCCCCC=CCCCCCCCC(=O)OCC(CO)OC(=O)CCCCCCCC=CCCCCCC
- 1,2-Diacyl-3-O-galactosyl-sn-glycerol(18:1(9Z)/16:2(9Z,12Z)) (MNXM1093374; biggM:mgdg1819Z162n4)
- 1,2-Diacyl-3-beta-D-galactosyl-sn-glycerol (n-C16 1) (MNXM146469; biggM:mgdg161)

The same reaction in each source database:
- BiGG: 1,2-Diacyl-sn-glycerol (dihexadec-9-enoyl, n-C16:1) + Digalactosyl-diacylglycerol(18:1(9Z)/16:2(9Z,12Z)) = 1,2-Diacyl-3-beta-D-galactosyl-sn-glycerol (n-C16 1) + 1,2-Diacyl-3-O-galactosyl-sn-glycerol(18:1(9Z)/16:2(9Z,12Z))

Names: Galactolipid galactosyltransferase(18:1(9Z)/16:2(9Z,12Z))

Source identifiers: BiGG GGGT_OLE_HDDE_4_h
MetaNetX MNXR157692
